Pyruvate fermentation to lactate in Cupriavidus necator (strain ATCC 17699 / DSM 428 / KCTC 22496 / NCIMB 10442 / H16 / Stanier 337) (Ralstonia eutropha)

Class: Fermentation

Sub-pathway: (S)-lactate from pyruvate
Step 1 of 1: L-lactate dehydrogenase, gene ldh (H16_A0666), UniProt Q07251, EC 1.1.1.27
  (S)-lactate + NAD(+) = pyruvate + NADH + H(+) [RHEA:23444]
  Location: Cytoplasm
